Syncytin in Placental Angiogenesis and Fetal Growth
The Role of Syncytin in Placental Angiogenesis and Fetal Growth. Ya-Nan Wang, et al. Front Cell Dev Biol. 2022;10:852561. PMC9039138, F6

Relationship network diagram among syncytin and placental angiogenesis. Syncytin disruption suppressed angiogenesis through deactivated PI3K/Akt/mTOR signaling pathway with low expression of VEGF and PLGF, and the poor angiogenesis led to placental hypoxia which causing a vicious cycle.
